(1'E,3'E)-5-(3,3-dimethyloxiran-2-yl)-3-methylhexa-1,3-dienyl-quinolinone B = aspoquinolone B
Rhea reaction RHEA:74515

Left side:
- (1'E,3'E)-5-(3,3-dimethyloxiran-2-yl)-3-methylhexa-1,3-dienyl-quinolinone B: CHEBI:193561; formula C27H31NO6, charge 0; SMILES COc1ccc([C@@]2(O)c3c(ccc(/C=C/C(C)=C/CC4OC4(C)C)c3O)NC(=O)[C@@H]2OC)cc1
Right side:
- aspoquinolone B: CHEBI:193562; formula C27H31NO6, charge 0; SMILES COc1ccc([C@@]2(O)c3c(ccc(/C=C/[C@@]4(C)OC(C)(C)[C@H]5C[C@H]54)c3O)NC(=O)[C@@H]2OC)cc1
Reaction SMILES (left to right): COC1=CC=C([C@@]2(O)C3=C(C=CC(/C=C/C(C)=C/CC4OC4(C)C)=C3O)NC(=O)[C@@H]2OC)C=C1>>[H][C@@]12C[C@]1([H])C(C)(C)O[C@]2(C)/C=C/C1=C(\O)C2=C(\C=C/1)NC(=O)[C@H](OC)[C@@]2(O)C1=CC=C(OC)C=C1
Status: approved, chemically balanced.
Cross-references: MetaCyc RXN-23355

Enzymes curated in Swiss-Prot (1 proteins, 1 organisms):
- Aspergillus nidulans (strain FGSC A4 / ATCC 38163 / CBS 112.46 / NRRL 194 / M139) (Emericella nidulans): asqO, Quinolone epoxide rearrangement protein asqO (P9WEP9; physiological direction left-to-right; experimental; PMID:28114276)

Literature: PMID:28114276
